Pathway: CDP-diacylglycerol biosynthesis
Organism: Pseudomonas aeruginosa (strain LESB58)

Class: Phospholipid metabolism

Sub-pathway: CDP-diacylglycerol from sn-glycerol 3-phosphate
Step 1 of 3: Glycerol-3-phosphate acyltransferase, gene plsB (PLES_13111), UniProt B7V2U0, EC 2.3.1.15
  sn-glycerol 3-phosphate + an acyl-CoA = a 1-acyl-sn-glycero-3-phosphate + CoA [RHEA:15325]
  Location: Cell inner membrane; Peripheral membrane protein; Cytoplasmic side
  Evidence for the pathway: by sequence model
